Possible Homo sapiens genes, matched automatically to the figure's text: PRKAA1, PRKAB1, PRKAB2, ACLY, PRKAG2, PRKAG3, SLC2A4, CHPT1, PRKAG1, PRKAA2, MTOR

Caption: AMPK plays an important role in whole-body energy homoeostasis as it regulates and interacts with different key metabolic pathways. Activation of AMPK, secondary to a change in the AMP/ATP ratio or activation by upstream kinases, such as CAMKK (CaMK kinase) and LKB1 leads to a switching on of energy-production pathways, such as glucose and lipid metabolism, and a turning off of energy-metabolic processes, such as protein synthesis, which is not required for immediate cell survival. (i) Fatty acid metabolism. AMPK activation leads to increased translocation of CD36, a fatty-acid-transport protein, which increases fatty acid (FA) flux into cells and subsequent uptake into mitochondria for β-oxidation. CPT-1 inhibits fatty acid influx and acts as a gatekeeper for the mitochondrial uptake of fatty acids. Activation of AMPK leads to the inhibition of ACC2, which normally converts acetyl-CoA into malonyl-CoA. The inhibitory effect of malonyl-CoA on CPT-1 is hence removed, leading to unopposed intake of fatty acids into mitochondria. Furthermore, phosphorylating and inactivation of ACC1 by AMPK activation reduces fatty acid synthesis and turns off the expression of lipogenic genes, such as fatty acid synthase. MCD, malonyl-CoA decarboxylase. (ii) Glucose metabolism. Activation of AMPK increases translocation and retention of GLUT-4 in the plasma membrane, as well as increased transcription of the GLUT-4 gene, leading to increased glucose uptake. It also enhances glycolysis via activation and phosphorylation of PFK-2. (iii) Protein metabolism. p70RSK (p70S6K) is a one of the key kinases involved in protein synthesis. mTOR activates p70RSK and leads to increased protein synthesis. When AMPK is activated, the activation of p70RSK is blocked as a result of the inhibition of mTOR. Activation of AMPK also results in phosphorylation and inactivation of eEF2, and subsequent inhibition of protein synthesis. eEF2K, eEF2 kinase.
Paper: AMP-activated protein kinase pathway: a potential therapeutic target in cardiometabolic disease. Aaron K. F. Wong, et al. Clin Sci (Lond). 2009 Apr 1;116(Pt 8):607-620. PMC2762688, F2
Pathway figure: AMP-activated protein kinase pathway: a potential therapeutic target in cardiometabolic disease
